SBML model, repository matthiaskoenig/sbmlutils: WBtonic.ode

XPP model
This model was converted from XPP ode format to SBML using sbmlutils-0.1.5a6.
# Wang-Buzsaki neuron network with 50E-cells and 20I-cells with all-to-all # connectivity with heterogeneity with tonic input for 1 sec
table Ir % 50 0 49 ran(1)*0.5 @ autoeval=0 wiener ze[0..49] wiener zi[0..19] # # Parameters used p gKLe=0.12, gNaL=0.017, gKLi=0.15 p gK=9.0, gNa=35.0 p ENa=55.0, EK=-90.0 p gei=0.6, gee=0.05, gie=0.6, gii=0.10 p sige=1.2,sigi=1.2 p phi=5.0 p Vsyni=-75,Vti=2,Vsi=5,alphai=5,betai=.1,tmaxi=1 p Vsyne=0,Vte=2,Vse=5,alphae=1.1,betae=.19,tmaxe=1 p Vlth=-25,Vshp=5 # # Tonic input description and parameters Iapp[0..49]=I0+I1*Ir([j]) p I0=2.5,I1=2 # aveVE=(sum(0,49)of(shift(Ve0,i')))/50 inputse=sum(0,49)of(shift(se0,i'))/50 inputsi=sum(0,19)of(shift(si0,i'))/20 # #ODEs for e-cells Ve[0..49]'=Iapp[j]-gKLe*(Ve[j]-EK)-gNaL*(Ve[j]-ENa)-gNa*(Minf(ve[j])^3)*he[j]*(Ve[j]-ENa)-gK*(ne[j]^4)*(Ve[j]-EK)-gie*inputsi*(Ve[j]-Vsyni)-gee*inputse*(Ve[j]-Vsyne)-ica(ve[j])-iahp(ca[j],ve[j])+sige*ze[j] he[0..49]'=phi*(Hinf(ve[j])-he[j])/tauH(ve[j]) ne[0..49]'=phi*(Ninf(ve[j])-ne[j])/tauN(ve[j]) se[0..49]'=alphae*ke(ve[j])*(1-se[j])-betae*se[j] # #ODEs for i-cells Vi[0..19]'=-gKLi*(Vi[j]-EK)-gNaL*(Vi[j]-ENa)-gNa*(Minf(vi[j])^3)*hi[j]*(Vi[j]-ENa)-gK*(ni[j]^4)*(Vi[j]-EK)-gei*inputse*(Vi[j]-Vsyne)-gii*inputsi*(Vi[j]-Vsyni)+sigi*zi[j] hi[0..19]'=phi*(Hinf(vi[j])-hi[j])/tauH(vi[j]) ni[0..19]'=phi*(Ninf(vi[j])-ni[j])/tauN(vi[j]) si[0..19]'=alphai*ki(vi[j])*(1-si[j])-betai*si[j] # ki(x)=tmaxi/(1+exp(-(x-vti)/vsi)) ke(y)=tmaxe/(1+exp(-(y-vte)/vse)) # # Spike frequency adaptation description with parameters # calcium mlinf(v)=1/(1+exp(-(v-vlth)/vshp)) ica(v)=gca*mlinf(v)*(v-eca) ca[0..49]'=(-alpha*ica(ve[j])-ca[j]/tauca) # k-ca iahp(ca,v)=gahp*(ca/(ca+kd))*(v-Ek) # corresponding parameters p kd=30, Eca=120 p alpha=.002, tauca=80, gca=1, gahp=3 # # alpham(v)=0.1*(V+35.0)/(1.0-exp(-(V+35.0)/10.0)) betam(v)=4.0*exp(-(V+60.0)/18.0) Minf(v)=alpham(v)/(alpham(v)+betam(v)) # alphah(v)= 0.07*exp(-(V+58.0)/20.0) betah(v)=1.0/(1.0+exp(-(V+28.0)/10.0)) Hinf(v)=alphah(v)/(alphah(v)+betah(v)) tauH(v)=1.0/(alphah(v)+betah(v)) # alphan(v)=0.01*(V+34.0)/(1.0-exp(-(V+34.0)/10.00)) betan(v)=0.125*exp(-(V+44.0)/80.0) Ninf(v)=alphan(v)/(alphan(v)+betan(v)) tauN(v)=1.0/(alphan(v)+betan(v)) # # Initial conditions init Ve[0..49]=-64 init he[0..49]=0.78 init ne[0..49]=0.09 init Vi[0..19]=-64 init hi[0..19]=0.78 init ni[0..19]=0.09 # # Creating some auxiliary variables aux aveSE=inputse auc aveSI=inputsi aux LFP=aveVE # # Numerics description @ XP=T @ YP=LFP @ autoeval=0 @ TOTAL=1400,trans=400 @ nOut=10 @ DT=0.01,bound=100000,maxstor=1000000 @ METH=euler @ TOLER=0.00001 @ XLO=0.0, XHI=30.0, YLO=-90.0, YHI=30.0 done
This file has been produced by sbmlutils.
Copyright © 2017 Matthias Koenig
Redistribution and use of any part of this model, with or without modification, are permitted provided that the following conditions are met:
Redistributions of this SBML file must retain the above copyright notice, this list of conditions and the following disclaimer.
Redistributions in a different form must reproduce the above copyright notice, this list of conditions and the following disclaimer in the documentation and/or other materials provided with the distribution.


Rules and equations
- aveve = 
- inputse = 
- inputsi = 
- avese = inputse
- avesi = inputsi
- lfp = aveve
- t = time

Functions
- max(x, y) = {x if x > y; otherwise y}
- min(x, y) = {x if x < y; otherwise y}
- heav(x) = {0 if x < 0; 0.5 if x = 0; 1 if x > 0}
- mod(x, y) = {x - y * ceiling(x / y) if x < 0 xor y < 0; otherwise x - y * floor(x / y)}
- ki(x, tmaxi, vsi, vti) = tmaxi / (1 + exp((-(x - vti)) / vsi))
- ke(y, tmaxe, vse, vte) = tmaxe / (1 + exp((-(y - vte)) / vse))
- mlinf(v, vlth, vshp) = 1 / (1 + exp((-(v - vlth)) / vshp))
- ica(v, eca, gca, vlth, vshp) = gca * mlinf(v, vlth, vshp) * (v - eca)
- iahp(ca, v, ek, gahp, kd) = gahp * ca / (ca + kd) * (v - ek)
- alpham(v) = 0.1 * (v + 35) / (1 - exp((-(v + 35)) / 10))
- betam(v) = 4 * exp((-(v + 60)) / 18)
- minf(v) = alpham(v) / (alpham(v) + betam(v))
- alphah(v) = 0.07 * exp((-(v + 58)) / 20)
- betah(v) = 1 / (1 + exp((-(v + 28)) / 10))
- hinf(v) = alphah(v) / (alphah(v) + betah(v))
- tauh(v) = 1 / (alphah(v) + betah(v))
- alphan(v) = 0.01 * (v + 34) / (1 - exp((-(v + 34)) / 10))
- betan(v) = 0.125 * exp((-(v + 44)) / 80)
- ninf(v) = alphan(v) / (alphan(v) + betan(v))
- taun(v) = 1 / (alphan(v) + betan(v))

Parameters
gkle = 0.12; gnal = 0.017; gkli = 0.15; gk = 9; gna = 35; ena = 55; ek = -90; gei = 0.6; gee = 0.05; gie = 0.6; gii = 0.1; sige = 1.2
sigi = 1.2; phi = 5; vsyni = -75; vti = 2; vsi = 5; alphai = 5; betai = 0.1; tmaxi = 1; vsyne = 0; vte = 2; vse = 5; alphae = 1.1
betae = 0.19; tmaxe = 1; vlth = -25; vshp = 5; i0 = 2.5; i1 = 2; kd = 30; eca = 120; alpha = 0.002; tauca = 80; gca = 1; gahp = 3